Pathway figure: Metabolomic and Confocal Laser Scanning Microscopy (CLSM) Analyses Reveal the Important Function of Flavonoids in Amygdalus pedunculata Pall Leaves With Temporal Changes
Paper: Metabolomic and Confocal Laser Scanning Microscopy (CLSM) Analyses Reveal the Important Function of Flavonoids in Amygdalus pedunculata Pall Leaves With Temporal Changes. Yueyue He, et al. Front Plant Sci. 2021;12:648277. PMC8170035, F5

Caption: At different growth stages, the flavonoids metabolic pathway in A. pedunculata leaves. The orange dot indicates that the substance is present in the AP3/AP1 samples; the blue dots indicate that the substances are present in the AP6/AP1 samples; the purple dots indicate that the substances are present in both samples.
